Olfr1215 (MGI:MGI:3031049)
GO-CAM causal activity model. Organism: Mus musculus.

Annotated activities:
- Or4c110 acts causally upstream of or within G protein-coupled receptor signaling pathway [sequence alignment: PMID 14611657]
- Or4c110 acts causally upstream of or within sensory perception of smell [sequence alignment: PMID 14611657]
- Or4c110 has olfactory receptor activity [sequence alignment: PMID 14611657]
Other statements:
- Or4c110 (located in membrane) [sequence alignment: PMID 14611657]